Reaction: dihydrophloroglucinol:NADP+ oxidoreductase
KEGG reaction R05308

Equation:
Dihydrophloroglucinol + NADP+ <=> Phloroglucinol + NADPH + H+

Compounds:
  NADPH (C00005, C21H30N7O17P3)
  NADP+ (C00006, C21H29N7O17P3)
  H+ (C00080, H)
  Phloroglucinol (C02183, C6H6O3)
  Dihydrophloroglucinol (C06719, C6H8O3)

Substrate-product pairs:
  NADPH / NADP+ (RC00001)
  Phloroglucinol / Dihydrophloroglucinol (RC01325)

Pathways:
  Aminobenzoate degradation (map00627)
  Microbial metabolism in diverse environments (map01120)

Enzymes:
  phloroglucinol reductase (EC 1.3.1.57)

Cross-references:
  RHEA: 10083
